Daglb (MGI:MGI:2442032)
GO-CAM causal activity model. Organism: Mus musculus.

Annotated activities:
- Daglb acts causally upstream of or within neurogenesis [mutant phenotype: PMID 20147530]
- Daglb acts causally upstream of or within neuroblast proliferation (occurs in hippocampus) [mutant phenotype: PMID 20147530]
- Daglb has monoacylglycerol lipase activity; causally upstream of or within cannabinoid biosynthetic process (occurs in liver; primary output 2-arachidonoylglycerol) [mutant phenotype: PMID 20147530]